THAP9 (THAP domain containing 9)
Homo sapiens, CollecTRI

Content: signed transcription factor to target gene interactions collected from curated and text-mined resources

Targets with no sign in the literature, counted as activated by default (3):
- IL9 (interleukin 9): ExTRI; PMID 20674401, 23913959, 24550509, 24879792
- IL21 (interleukin 21): ExTRI; PMID 24550509
- SPI1 (Spi-1 proto-oncogene): ExTRI; PMID 22446486
